Agpat1, 1-acylglycerol-3-phosphate O-acyltransferase 1 (lysophosphatidic acid acyltransferase, alpha) (Mus musculus)

Lipid-related gene in the LIPID MAPS Proteome Database (LMP002753). Gene ID 55979. UniProt O35083.

Synonyms: 1-AGP; 1-AGPAT; AW047140
Map Location: 17 B1 17 18.18 cM
EC Number: 2.3.1.51
Catalytic Activity: Acyl-CoA + 1-acyl-sn-glycerol 3-phosphate = CoA + 1,2-diacyl-sn-glycerol 3-phosphate.
Function: Converts lysophosphatidic acid (LPA) into phosphatidic acid by incorporating an acyl moiety at the sn-2 position of the glycerol backbone.
Pathway: Phospholipid metabolism; CDP-diacylglycerol biosynthesis; CDP-diacylglycerol from sn-glycerol 3-phosphate: step 2/3.
Similarity: Belongs to the 1-acyl-sn-glycerol-3-phosphate acyltransferase family. {ECO:0000305}.
Subcellular Location: Endoplasmic reticulum membrane {ECO:0000250}; Multi-pass membrane protein {ECO:0000250}.
Tissue Specificity: Widely expressed. {ECO:0000269 PubMed:15367102}.
KEGG pathways: Fat digestion and absorption; Glycerolipid metabolism; Glycerophospholipid metabolism
GO function: 1-acylglycerol-3-phosphate O-acyltransferase activity (IDA)
GO process: CDP-diacylglycerol biosynthetic process (IEA); phosphatidic acid biosynthetic process (IDA); positive regulation of cytokine production (IEA)
GO component: endoplasmic reticulum (IEA); integral component of membrane (IEA)
Domains: 1-acyl-sn-glycerol-3-phosphate acyltransferase; Phospholipid/glycerol acyltransferase